CHRNB3
Type: protein
Organism: Homo sapiens
Identifier: Q05901
Protein name: Neuronal acetylcholine receptor subunit beta-3

Curated causal relations that act on it:
AGRN (Agrin) up-regulates the activity of CHRNB3 by binding.
  Evidence (PMID 14502292; Homo sapiens, striated muscle cell): Treatment of muscle cells with neural agrin causes tyrosine phosphorylation of the AChR β subunit and induces AChR clustering by promoting anchoring of the receptor protein to postsynaptic cytoskeleton. Regulation of acetylcholine receptor clustering by the tumor suppressor APC. By showing a direct requirement for APC in AChR clustering, our present study suggests that the Wnt/β-catenin pathway may crosstalk with the agrin signaling cascade during the formation of mammalian neuromuscular junction.

acetylcholine (small molecule) up-regulates the activity of CHRNB3 by chemical activation.
  Evidence (PMID 28901280; Homo sapiens, central nervous system): Neuronal nicotinic acetylcholine receptors (nAChRs) belong to a super-family of Cysloop ligand-gated ion channels that respond to endogenous acetylcholine (ACh) or other cholinergic ligands. These receptors are also the targets of drugs such as nicotine (the main addictive agent delivered by cigarette smoke) and are involved in a variety of physiological and pathophysiological processes.

nicotine (small molecule) up-regulates the activity of CHRNB3 by chemical activation.
  Evidence (PMID 28901280; Homo sapiens, central nervous system): Neuronal nicotinic acetylcholine receptors (nAChRs) belong to a super-family of Cysloop ligand-gated ion channels that respond to endogenous acetylcholine (ACh) or other cholinergic ligands. These receptors are also the targets of drugs such as nicotine (the main addictive agent delivered by cigarette smoke) and are involved in a variety of physiological and pathophysiological processes.